Reaction: H2O + Heparin <-> Heparin + Heparin (SABIO-RK)

Pedobacter heparinus: heparin lyase (EC 4.2.2.7), Q05819. Source: Expression in Escherichia coli, purification and characterization of heparinase I from Flavobacterium heparinum (PMID 8615834).
  Heparin + H2O => Heparin + Heparin; rate law Michaelis-Menten; pH 7, 30 °C; Vmax 0.001883 mol s^-1 g^-1, concentration(Heparin) 0.015 to 5 mg/ml, Km(Heparin) 0.033 mg/ml
  Heparin + H2O => Heparin + Heparin; rate law Michaelis-Menten; recombinant; pH 7, 30 °C; Km(Heparin) 0.047 mg/ml, concentration(Heparin) 0.015 to 5 mg/ml, Vmax 0.00195 mol s^-1 g^-1
Pedobacter heparinus: heparin lyase (EC 4.2.2.7), Q05819. Source: Heparinase I from Flavobacterium heparinum-role of positive charge in enzymatic activity (PMID 9417072).
  Heparin + H2O => Heparin + Heparin; recombinant; pH 7, 30 °C; Km(Heparin) 1.02e-05 ± 2.2e-06 M, kcat 92 s^-1, concentration(Heparin) 2 mg/ml
  H2O + Heparin => Heparin + Heparin
  Heparin + H2O => Heparin + Heparin